B cells naive
Homo sapiens, LM22 leukocyte signature matrix

Signature genes expressed highest in this cell type (37):
TCL1A, MS4A1, CD72, FCRL2, RUBCNL, ABCB4, CD79A, HLA-DOB, CD19, CD22, CR2, RALGPS2, VPREB3, CD79B, ADAM28, P2RX5, FRK, BACH2, HHEX, FCMR, NIPSNAP3B, STAP1, GPR18, SLC12A1, PSG2,
LINC00921, IL4R, BCL7A, BEND5, BRAF, RASGRP2, UGT1A8, MEP1A, MICAL3, CD37, CD69, ZNF286A
